Reaction: glyceraldehyde 3-phosphate (MNXM1372044) + H2O (WATER) = 2 H(+) (MNXM1) + D-glyceraldehyde (MNXM435) + phosphate (MNXM9)
Mass and charge balanced.

The same reaction in each source database:
- BiGG: D-Glyceraldehyde + Phosphate = Glyceraldehyde 3-phosphate + H2O H2O

Names: Glyceraldehyde-3-phosphate phosphatase

Source identifiers: BiGG GAPP
MetaNetX MNXR157518
